Organism: Wolbachia pipientis wMel

Sub-pathway: UDP from UMP (UMPK route)
Step 1 of 1: Uridylate kinase, gene pyrH (WD_0530), UniProt Q73HM2, EC 2.7.4.22
  UMP + ATP = UDP + ADP [RHEA:24400]
  Regulation: Inhibited by UTP.
  Location: Cytoplasm
  Evidence for the pathway: by sequence model

Sub-pathway: CTP from UDP
Step 2 of 2: CTP synthase, gene pyrG (WD_0468), UniProt Q73HS5, EC 6.3.4.2
  UTP + L-glutamine + ATP + H2O = CTP + L-glutamate + ADP + phosphate + 2 H(+) [RHEA:26426]
  L-glutamine + H2O = L-glutamate + NH4(+) [RHEA:15889]
  UTP + NH4(+) + ATP = CTP + ADP + phosphate + 2 H(+) [RHEA:16597]
  Regulation: Allosterically activated by GTP, when glutamine is the substrate; GTP has no effect on the reaction when ammonia is the substrate. The allosteric effector GTP functions by stabilizing the protein conformation that binds the tetrahedral intermediate(s) formed during glutamine hydrolysis. Inhibited by the product CTP, via allosteric rather than competitive inhibition.
  Function: Catalyzes the ATP-dependent amination of UTP to CTP with either L-glutamine or ammonia as the source of nitrogen. Regulates intracellular CTP levels through interactions with the four ribonucleotide triphosphates.
  Evidence for the pathway: by sequence model

Pathway: CTP biosynthesis via de novo pathway (pyrimidine metabolism) in Wolbachia pipientis wMel.
